Category: Channels;Potassium_channels;Voltage_gated_ion_channels
Organism: Homo sapiens
Source: Almen2009, classes

Members (34):
KCNA10, KCNA2, KCNA3, KCNA4, KCNA5, KCNA6, KCNA7, KCNB1, KCNB2, KCNC2, KCNC3, KCNC4, KCND1, KCND3, KCNF1, KCNG1, KCNG3, KCNG4, KCNH1, KCNH2, KCNH3, KCNH4, KCNH5, KCNH6, KCNH7, KCNH8, KCNQ1, KCNQ3, KCNQ4, KCNS1, KCNS2, KCNS3, KCNV1, KCNV2